Organism: Homo sapiens

Regulation collected from pathway and interaction resources:
ITGA6 (Integrin alpha-6) acts on [this gene product] [HPMR, HPRD; PMID 10825303, 15361064]
ITGAV (Integrin alpha-V) acts on [this gene product] [HPMR, HPRD; PMID 11162558, 15361064]
ITGB1 (Integrin beta-1) acts on [this gene product] [HPMR; PMID 10825303]
ITGB5 (Integrin beta-5) acts on [this gene product] [HPMR; PMID 11162558]
MMP14 (Matrix metalloproteinase-14) inhibits [this gene product] [SIGNOR; PMID 22632802]
PRKCD (Protein kinase C delta type) acts on [this gene product] [HPRD, PhosphoPoint; PMID 9857183]
AR (Androgen receptor) induces transcription of [this gene product] [GEREDB, HTRIdb; PMID 17342749, 20610535]
FOXP3 (Forkhead box protein P3) regulates transcription of [this gene product] [HTRIdb; PMID 20554955]
hsa-miR-126 targets the mRNA of [this gene product] [miRTarBase; PMID 22064652, 23437250, 24823697, 25512445, 26244545, 28260063, 36171576]
hsa-miR-126* targets the mRNA of [this gene product] [miRTarBase; PMID 23437250]
hsa-miR-373-3p targets the mRNA of [this gene product] [miRecords; PMID 15685193]
Binding partners, no direction known: MAD2L2 [HINT, HPRD, IntAct, Lit-BM-17, SPIKE; PMID 10527948, 10531379, 20088965, 17145710]; SH3GL2 [Lit-BM-17, SPIKE; PMID 10531379, 16713569]; SNX9 [HINT, HPRD, Lit-BM-17; PMID 10531379, 25825872]

Intercellular roles and location: adhesion, cell adhesion, cell surface, cell surface enzyme, cell surface ligand, ecm regulator, extracellular, intracellular, plasma membrane, plasma membrane transmembrane, receptor, secreted, transmembrane, transmembrane predicted
NetPath pathways: Epidermal growth factor receptor (EGFR); T Cell Receptor (TCR)

Target: ADAM9
Identifier: Q13443
Protein name: Disintegrin and metalloproteinase domain-containing protein 9